ATP2B3 (Homo sapiens): relations recorded in Recon X
Pathway Commons derived these pairs by rule from the database's reactions. Any PMIDs belong to those reactions, and may not test the pair.

ATP2B3 catalyses a step that follows the step catalysed by SLC24A2 [PMID 1309948, 2457808, 2844759, 5961668, 6218823, 7876199 and 60 more]; SLC24A3 [PMID 1309948, 2457808, 2844759, 5961668, 6218823, 7876199 and 60 more]; SLC8A2 [PMID 1309948, 1374913, 2457808, 2484986, 2844759, 5961668 and 57 more].
ATP2B3 catalyses a step that precedes the step catalysed by SLC24A2 [PMID 1309948, 2457808, 2844759, 5961668, 6218823, 7876199 and 60 more]; SLC24A3 [PMID 1309948, 2457808, 2844759, 5961668, 6218823, 7876199 and 60 more]; SLC8A2 [PMID 1309948, 1374913, 2457808, 2484986, 2844759, 5961668 and 57 more].
ATP2B3 controls transport of the chemical calcium(2+) [PMID 1309948, 2457808, 2844759, 5961668, 6218823, 7876199 and 51 more].